Type: chemical
Organism: Homo sapiens

Targets:
[this chemical] down-regulates CETP by chemical inhibition. Other

Regulator: Anacetrapib
Identifier: CID:11556427